Reaction: NADH (MNXM10) + acryloyl-CoA (MNXM1364005) + Reduced electron-transferring flavoprotein (MNXM162270) = propanoyl-CoA (MNXM1364266) + Oxidized-Flavoproteins (MNXM729102) + NAD(+) (MNXM8)
Not balanced or not checked.
Compounds:
- NADH (MNXM10; chebi:57945), C21H27N7O14P2, charge -2, SMILES NC(=O)C1=CN([C@@H]2O[C@H](COP(=O)([O-])OP(=O)([O-])OC[C@H]3O[C@@H](N4C=NC5=C4N=CN=C5N)[C@H](O)[C@@H]3O)[C@@H](O)[C@H]2O)C=CC1
- acryloyl-CoA (MNXM1364005; chebi:57367), C24H34N7O17P3S, charge -4, SMILES C=CC(=O)SCCNC(=O)CCNC(=O)[C@H](O)C(C)(C)COP(=O)([O-])OP(=O)([O-])OC[C@H]1O[C@@H](N2C=NC3=C2N=CN=C3N)[C@H](O)[C@@H]1OP(=O)([O-])[O-]
- Reduced electron-transferring flavoprotein (MNXM162270; keggC:C04570)
- propanoyl-CoA (MNXM1364266; chebi:57392), C24H36N7O17P3S, charge -4, SMILES CCC(=O)SCCNC(=O)CCNC(=O)[C@H](O)C(C)(C)COP(=O)([O-])OP(=O)([O-])OC[C@H]1O[C@@H](N2C=NC3=C2N=CN=C3N)[C@H](O)[C@@H]1OP(=O)([O-])[O-]
- Oxidized-Flavoproteins (MNXM729102; seedM:cpd27744), C12H9N4O2*, charge 0, SMILES [*]N1C2=CC(C)=C(C)C=C2N=C2C(=O)NC(=O)N=C21
- NAD(+) (MNXM8; chebi:57540), C21H26N7O14P2, charge -1, SMILES NC(=O)C1=CC=C[N+]([C@@H]2O[C@H](COP(=O)([O-])OP(=O)([O-])OC[C@H]3O[C@@H](N4C=NC5=C4N=CN=C5N)[C@H](O)[C@@H]3O)[C@@H](O)[C@H]2O)=C1

The same reaction in each source database:
- ModelSEED: NAD + Propionyl-CoA + Oxidized-Flavoproteins = NADH + H+ + Acrylyl-CoA + Reduced electron-transferring flavoprotein

Names: Propanoyl-CoA:(acceptor) 2,3-oxidoreductase; rxn1368_x
EC numbers: 1.3.99.3 (Transferred entry: 1.3.8.7, 1.3.8.8 and 1.3.8.9)
Source identifiers: ModelSEED rxn32992
MetaNetX MNXR180249
